Moxifloxacin
KEGG drug group DG00626

[Class]
Antibacterial
DG01550  Quinolone
DG01549  Fluoroquinolone

[Members]
D08237  Moxifloxacin (INN)
D00874  Moxifloxacin hydrochloride (JAN/USP)  <JP/US>
D11618  Moxifloxacin hydrochloride monohydrate  <US>

[Comment]
ATC code: J01MA14 S01AE07
